Organism: Homo sapiens
Source: DisGeNet, disease

Members (3):
- F5, ITGA2, VEGFA

Category: Retinal Vein Occlusion